Phospholipid and tuberculostearic acid biosynthetic pathway
Biosynthesis, regulation, and engineering of microbially produced branched biofuels. Wenqin Bai, et al. Biotechnol Biofuels. 2019;12:84. PMC6461809, F4

Phospholipid and tuberculostearic acid biosynthetic pathway. a The Kennedy pathway for triacylglycerol and phospholipid biosynthesis. GPAT: glycerol-3-phosphate acyl transferase; AGPAT: acylglycerol-3-phosphate acyl transferase; PAP: phosphatidic acid phosphatase; DGAT: diacylglycerol acyl transferase. b Proposed pathway for tuberculostearic acid biosynthesis. BfaB: S-adenosyl-l-methionine-dependent methyltransferase; BfaA: FAD-binding oxidoreductase
